formononetin biosynthesis

Organisms with evidence: Glycine max, Cicer arietinum, Glycyrrhiza glabra, Lotus japonicus, Medicago sativa, Pueraria montana
Source: PlantCyc 17.0

Steps:
1. (2R,3S)-2,4',7-trihydroxyisoflavanone => daidzein + H2O (EC 4.2.1.105; RXN-3284)
   enzyme: 2-hydroxyisoflavanone dehydratase [Glycine max], encoded by HIDH
   enzyme: 2-hydroxyisoflavanone dehydratase [Glycyrrhiza echinata], gene not recorded; inhibited by (R,R)-2,3-butanediol, p-chloromercuriphenylsulfonate
2. (2R,3S)-2,4',7-trihydroxyisoflavanone + S-adenosyl-L-methionine => (2R,3S)-2,7-dihydroxy-4'-methoxyisoflavanone + S-adenosyl-L-homocysteine (EC 2.1.1.212; RXN-3624)
   enzyme: 2,7,4'-trihydroxyisoflavanone-4'-O-methyltransferase [Glycyrrhiza glabra], encoded by HI4'OMT
   enzyme: 2,7,4'-trihydroxyisoflavanone-4'-O-methyltransferase [Lotus japonicus], encoded by HI4'OMT
3. (2R,3S)-2,7-dihydroxy-4'-methoxyisoflavanone => formononetin + H2O (RXN-3625)
   enzyme: 2,7-dihydroxy-4'-methoxyisoflavanone dehydratase [Glycyrrhiza echinata], encoded by HIDM
4. daidzein + S-adenosyl-L-methionine => formononetin + S-adenosyl-L-homocysteine (EC 2.1.1.46; RXN-3542)
   enzyme: isoflavone-4'-O-methyltransferase [Cicer arietinum], gene not recorded; activated by p-chloromercuribenzoate (allosteric); inhibited by S-adenosyl-L-homocysteine (noncompetitive)
   follows step 1

Genes (3): HIDH, HI4'OMT, HIDM

Identifier: PWY-2321
Pathway class: Isoflavonoid Phytoalexin Biosynthesis; Isoflavonoid Biosynthesis
Part of: superpathway of pterocarpan biosynthesis (via formononetin)
Linked pathways: (2R,3S)-2,4',7-trihydroxyisoflavanone -> isoflavonoid biosynthesis I; daidzein -> (-)-glycinol biosynthesis; formononetin -> formononetin conjugates interconversion -> (-)-maackiain biosynthesis -> (-)-medicarpin biosynthesis
Expected taxonomic range: Fabaceae
References: PMID 17921150, 15734910, 12610212, 7805842, 8071365

Summary:
Pterocarpans constitute a group of natural isoflavonoids, which are typically involved as phytoalexins in the defense against pathogens of leguminous plants. In contrast to many other isoflavonoids, pterocarpans are mostly not constitutively expressed but induced by biotic and abiotic stress. In accordance with their chemical structure pterocarpans are subdivided into pterocarpans, 6a-hydroxypterocarpans and pterocarpens Formononetin is a crucial intermediate in the biosynthesis of phytoalexins, and as such the starting point for the formation of various pterocarpans. The recent discovery of a new 4'-O-methyltransferase [PMID 12610212], which facilitates an additional biosynthetic route to synthesize formononetin, sheds new light on the intermediary steps of phytoalexin production in legumes. The biosynthetic route of pterocarpans leads to various compounds distinctive for certain leguminous species. The simple pterocarpans medicarpin (alfalfa), maackiain (chickpea) and pisatin (pea) are characterized by methoxy, methylendioxy and 6a-hydroxyl ring substitutents. On the other side there are the complex type pterocarpans, such as phaseollins (bean) and gluceollins (soybean) bearing prenyl substituents on their furan ring structure The biosynthesis of pterocarpans is salient by the stereo-specificity of many of the enzymes involved. Pterocarpan synthase, the enzyme converting 2'-hydroxyisoflavanones [e.g. (-)-vestitone] to the corresponding pterocarpans [e.g. (6aR, 11aR)-medicarpin] has been demonstrated in alfalfa to consist of in fact two enzymes, a reductase and a dehydratase [PMID 8071365, 7805842]. The precedent enzyme, isoflavone reductase, catalyzes the stereo-specific formation of the 2'-hydroxyisoflavanones (6aS or 6aR configuration), which determines the stereochemistry of the subsequent pterocarpans, e.g. (+)-maackiain in pea and (-)-maackiain in chickpea.
